Nucleotide Salvage Pathway in Escherichia coli 042
Subsystem of iEC042_1314, a genome-scale metabolic model of Escherichia coli 042. It holds 140 reactions and 77 genes.

1. 2',3'-cyclic-nucleotide phosphodiesterase (UMP) (periplasm) (23PDE2pp), EC 3.1.4.16
   2',3'-Cyclic UMP + H2O → 3 UMP + H+  (periplasm)
   Genes: cpdB

2. 3'-nucleotidase (UMP) (periplasm) (3NTD2pp), EC 3.1.3.6
   3 UMP + H2O → Phosphate + Uridine  (periplasm)
   Genes: cpdB

3. 2',3'-cyclic-nucleotide phosphodiesterase (CMP) (periplasm) (23PDE4pp), EC 3.1.4.16
   2',3'-Cyclic CMP + H2O → 3 CMP + H+  (periplasm)
   Genes: cpdB

4. 3'-nucleotidase (CMP) (periplasm) (3NTD4pp), EC 3.1.3.6
   3 CMP + H2O → Cytidine + Phosphate  (periplasm)
   Genes: cpdB

5. 2',3'-cyclic-nucleotide phosphodiesterase (AMP) (periplasm) (23PDE7pp), EC 3.1.4.16
   2',3'-Cyclic AMP + H2O → 3 AMP + H+  (periplasm)
   Genes: cpdB

6. 3'-nucleotidase (AMP) (periplasm) (3NTD7pp), EC 3.1.3.6
   3 AMP + H2O → Adenosine + Phosphate  (periplasm)
   Genes: cpdB

7. 2',3'-cyclic-nucleotide phosphodiesterase (GMP) (periplasm) (23PDE9pp), EC 3.1.4.16
   2',3'-Cyclic GMP + H2O → Guanosine 3 phosphate + H+  (periplasm)
   Genes: cpdB

8. 3'-nucleotidase (GMP) (periplasm) (3NTD9pp), EC 3.1.3.6
   Guanosine 3 phosphate + H2O → Guanosine + Phosphate  (periplasm)
   Genes: cpdB

9. Adenylate kinase (ADK1), EC 2.7.4.3
   AMP + ATP ⇌ 2 ADP  (cytosol)
   Genes: adk

10. Adentylate kinase (GTP) (ADK3), EC 2.7.4.10, 2.7.4.4
   AMP + GTP ⇌ ADP + GDP  (cytosol)
   Genes: adk

11. Adenylate cyclase (ADNCYC), EC 4.6.1.1
   ATP → CAMP + Diphosphate  (cytosol)
   Genes: cyaA

12. 3',5'-cyclic-nucleotide phosphodiesterase (PDE1), EC 3.1.4.53, 3.1.4.17
   CAMP + H2O → AMP + H+  (cytosol)
   Genes: dos

13. ADPribose diphosphatase (ADPRDP), EC 3.6.1.13
   ADPribose + H2O → AMP + 2 H+ + Alpha-D-Ribose 5-phosphate  (cytosol)
   Genes: nudE or nudF

14. AMP nucleosidase (AMPN), EC 3.2.2.4
   AMP + H2O → Adenine + Alpha-D-Ribose 5-phosphate  (cytosol)
   Genes: amn

15. Adenine deaminase (ADD), EC 3.5.4.2
   Adenine + H2O + H+ → Hypoxanthine + Ammonium  (cytosol)
   Genes: ade

16. Hypoxanthine dehydrogenase (HXAND), EC 1.17.1.4
   H2O + Hypoxanthine + Nicotinamide adenine dinucleotide → H+ + Nicotinamide adenine dinucleotide - reduced + Xanthine  (cytosol)
   Genes: xdhA and xdhB and xdhC

17. Xanthine dehydrogenase (XAND), EC 1.17.1.4
   H2O + Nicotinamide adenine dinucleotide + Xanthine → H+ + Nicotinamide adenine dinucleotide - reduced + Urate  (cytosol)
   Genes: xdhA and xdhB and xdhC

18. Xanthine phosphoribosyltransferase (XPPT), EC 2.4.2.8, 2.4.2.22
   5-Phospho-alpha-D-ribose 1-diphosphate + Xanthine → Diphosphate + Xanthosine 5'-phosphate  (cytosol)
   Genes: gpt

19. 5'-nucleotidase (XMP) (NTD10), EC 3.1.3.5
   H2O + Xanthosine 5'-phosphate → Phosphate + Xanthosine  (cytosol)
   Genes: surE

20. Xanthosine hydrolase (XTSNH), EC 3.2.2.1
   H2O + Xanthosine → D-Ribose + Xanthine  (cytosol)
   Genes: rihC

21. Purine-nucleoside phosphorylase (Xanthosine) (PUNP7), EC 2.4.2.1, 2.4.2.-
   Phosphate + Xanthosine ⇌ Alpha-D-Ribose 1-phosphate + Xanthine  (cytosol)
   Genes: xapA

22. Purine-nucleoside phosphorylase (Guanosine) (PUNP3), EC 2.4.2.15, 2.4.2.1
   Guanosine + Phosphate ⇌ Guanine + Alpha-D-Ribose 1-phosphate  (cytosol)
   Genes: deoD

23. Guanine deaminase (GUAD), EC 3.5.4.3
   Guanine + H2O + H+ → Ammonium + Xanthine  (cytosol)
   Genes: guaD

24. Guanine phosphoribosyltransferase (GUAPRT), EC 2.4.2.8, 2.4.2.7, 2.4.2.22
   Guanine + 5-Phospho-alpha-D-ribose 1-diphosphate → GMP + Diphosphate  (cytosol)
   Genes: gpt or hpt

25. Guanylate kinase (GMP:ATP) (GK1), EC 2.7.4.8
   ATP + GMP ⇌ ADP + GDP  (cytosol)
   Genes: gmk

26. 5'-nucleotidase (GMP) (NTD9), EC 3.1.3.5
   GMP + H2O → Guanosine + Phosphate  (cytosol)
   Genes: surE

27. Guanosine kinase (GSNK), EC 2.7.1.73
   ATP + Guanosine → ADP + GMP + H+  (cytosol)
   Genes: gsk

28. Purine-nucleoside phosphorylase (Deoxyguanosine) (PUNP4), EC 2.4.2.1, 2.4.2.4
   Deoxyguanosine + Phosphate ⇌ 2-Deoxy-D-ribose 1-phosphate + Guanine  (cytosol)
   Genes: deoD

29. Deoxyuridine phosphorylase (DURIPP), EC 2.4.2.3, 2.4.2.1, 2.4.2.4, 2.4.2.2
   Deoxyuridine + Phosphate ⇌ 2-Deoxy-D-ribose 1-phosphate + Uracil  (cytosol)
   Genes: deoA or deoD

30. Purine-nucleoside phosphorylase (Deoxyadenosine) (PUNP2), EC 2.4.2.1
   Deoxyadenosine + Phosphate ⇌ 2-Deoxy-D-ribose 1-phosphate + Adenine  (cytosol)
   Genes: deoD

31. Purine-nucleoside phosphorylase (Deoxyinosine) (PUNP6), EC 2.4.2.1, 2.4.2.4
   Deoxyinosine + Phosphate ⇌ 2-Deoxy-D-ribose 1-phosphate + Hypoxanthine  (cytosol)
   Genes: deoD

32. Thymidine phosphorylase (TMDPP), EC 2.4.2.4, 2.4.2.2
   Phosphate + Thymidine ⇌ 2-Deoxy-D-ribose 1-phosphate + Thymine  (cytosol)
   Genes: deoA

33. Hypoxanthine phosphoribosyltransferase (Hypoxanthine) (HXPRT), EC 2.4.2.8
   Hypoxanthine + 5-Phospho-alpha-D-ribose 1-diphosphate → IMP + Diphosphate  (cytosol)
   Genes: gpt or hpt

34. 5'-nucleotidase (IMP) (NTD11), EC 3.1.3.5, 3.1.3.99
   H2O + IMP → Inosine + Phosphate  (cytosol)
   Genes: surE

35. Inosine hydrolase (INSH), EC 3.2.2.8, 3.2.2.2, 3.2.2.1
   H2O + Inosine → Hypoxanthine + D-Ribose  (cytosol)
   Genes: rihC

36. Purine-nucleoside phosphorylase (Inosine) (PUNP5), EC 2.4.2.15, 2.4.2.1
   Inosine + Phosphate ⇌ Hypoxanthine + Alpha-D-Ribose 1-phosphate  (cytosol)
   Genes: deoD

37. Purine-nucleoside phosphorylase (Adenosine) (PUNP1), EC 2.4.2.1
   Adenosine + Phosphate ⇌ Adenine + Alpha-D-Ribose 1-phosphate  (cytosol)
   Genes: deoD

38. Adenine phosphoribosyltransferase (ADPT), EC 2.4.2.8, 2.4.2.7
   Adenine + 5-Phospho-alpha-D-ribose 1-diphosphate → AMP + Diphosphate  (cytosol)
   Genes: apt

39. Pyrimidine-nucleoside phosphorylase (uracil) (PYNP2r), EC 2.4.2.3, 2.4.2.2
   Phosphate + Uridine ⇌ Alpha-D-Ribose 1-phosphate + Uracil  (cytosol)
   Genes: udp

40. Dihydrouracil dehydrogenase (NAD) (DURADx), EC 1.3.1.1
   5,6-dihydrouracil + Nicotinamide adenine dinucleotide ⇌ H+ + Nicotinamide adenine dinucleotide - reduced + Uracil  (cytosol)
   Genes: preA and EC042_2378

41. Pyrimidine oxygenase (PYROX)
   H+ + Nicotinamide adenine dinucleotide - reduced + O2 + Uracil → Nicotinamide adenine dinucleotide + Ureidoacrylate peracid  (cytosol)
   Genes: rutA and rutF

42. Peroxyureidoacrylate hydrolase (URACPAH), EC 3.5.1.110
   H2O + Ureidoacrylate peracid → Carbamate + H+ + Peroxyaminoacrylate  (cytosol)
   Genes: rutB

43. Carbamate deaminase (CBMD), EC 4.2.1.104, 3.5.1.110
   Carbamate + 2 H+ → CO2 + Ammonium  (cytosol)
   Genes: none (spontaneous)

44. Peroxyaminoacrylate reductase (POAACR)
   Nicotinamide adenine dinucleotide - reduced + Peroxyaminoacrylate → 3-Aminoacrylate + H2O + Nicotinamide adenine dinucleotide  (cytosol)
   Genes: rutC

45. 3-aminoacrylate hydrolase (3AMACHYD), EC 3.5.1.-
   3-Aminoacrylate + H2O + H+ → Malonate semialdehyde + Ammonium  (cytosol)
   Genes: rutD

46. Malonic semialdehyde reductase (MSAR), EC 1.1.1.298, 1.1.1.-
   H+ + Malonate semialdehyde + Nicotinamide adenine dinucleotide phosphate - reduced → 3-Hydroxypropanoate + Nicotinamide adenine dinucleotide phosphate  (cytosol)
   Genes: rutE or ydfG

47. Uracil phosphoribosyltransferase (UPPRT), EC 2.4.2.9
   5-Phospho-alpha-D-ribose 1-diphosphate + Uracil → Diphosphate + UMP  (cytosol)
   Genes: upp

48. 5'-nucleotidase (UMP) (NTD2), EC 3.1.3.5
   H2O + UMP → Phosphate + Uridine  (cytosol)
   Genes: surE or EC042_4870

49. Uridine kinase (GTP:Uridine) (URIK2), EC 2.7.1.48
   GTP + Uridine → GDP + H+ + UMP  (cytosol)
   Genes: udk

50. UMP kinase (UMPK), EC 2.7.4.4, 2.7.4.22, 2.7.4.14
   ATP + UMP ⇌ ADP + UDP  (cytosol)
   Genes: cmk or pyrH

51. Insosine kinase (INSK), EC 2.7.1.73
   ATP + Inosine → ADP + H+ + IMP  (cytosol)
   Genes: gsk

52. Ap4A synthetase (AP4AS), EC 2.7.7
   2 ATP + H+ → P1,P4-Bis(5'-adenosyl) tetraphosphate + Diphosphate  (cytosol)
   Genes: lysS

53. Ap4A hydrolase (AP4AH), EC 3.6.1.41
   P1,P4-Bis(5'-adenosyl) tetraphosphate + H2O → 2 ADP + 2 H+  (cytosol)
   Genes: apaH

54. Ap5A hydrolase (AP5AH), EC 3.6.1.61
   P1,P5-Bis(5'-adenosyl) pentaphosphate + H2O → ADP + ATP + 2 H+  (cytosol)
   Genes: apaH

55. ATP amine hydrolysis (spontaneous) (ATPHs), EC 3.5.4.17, 3.5.4.18
   ATP + H2O + H+ → ITP + Ammonium  (cytosol)
   Genes: none (spontaneous)

56. Adentylate kinase (ITP) (ADK4)
   AMP + ITP ⇌ ADP + IDP  (cytosol)
   Genes: adk

57. Nucleoside-triphosphatase (ITP) (NTP10), EC 3.6.1.5
   H2O + ITP → H+ + IDP + Phosphate  (cytosol)
   Genes: engC or EC042_4891

58. Nucleoside triphosphate pyrophosphorylase (itp) (NTPP9), EC 3.6.1.8, 3.6.1.-, 3.6.1.9
   H2O + ITP → H+ + IMP + Diphosphate  (cytosol)
   Genes: EC042_3161

59. CMP nucleosidase (CMPN), EC 3.2.2.10
   CMP + H2O → Cytosine + Alpha-D-Ribose 5-phosphate  (cytosol)

60. Cytosine deaminase (CSND), EC 3.5.4.1
   Cytosine + H2O + H+ → Ammonium + Uracil  (cytosol)
   Genes: codA

61. Cytidylate kinase (CMP) (CYTK1), EC 2.7.4.25, 2.7.4.14
   ATP + CMP ⇌ ADP + CDP  (cytosol)
   Genes: cmk

62. Nucleoside-diphosphate kinase (ATP:CDP) (NDPK3), EC 2.7.4.6
   ATP + CDP ⇌ ADP + CTP  (cytosol)
   Genes: ndk or adk

63. Nucleoside-triphosphatase (CTP) (NTP5), EC 3.6.1.5, 3.6.1.15
   CTP + H2O → CDP + H+ + Phosphate  (cytosol)
   Genes: engC

64. Ribonucleoside-diphosphate reductase (CDP) (RNDR3), EC 1.17.4.1
   CDP + Reduced thioredoxin → DCDP + H2O + Oxidized thioredoxin  (cytosol)
   Genes: ((nrdA and nrdB) and trxA) or ((nrdA and nrdB) and trxC)

65. Cytidylate kinase (dCMP) (CYTK2), EC 2.7.4.13, 2.7.4.14, 2.7.4.25
   ATP + DCMP ⇌ ADP + DCDP  (cytosol)
   Genes: cmk

66. Nucleoside-diphosphate kinase (ATP:dCDP) (NDPK7), EC 2.7.4.6
   ATP + DCDP ⇌ ADP + DCTP  (cytosol)
   Genes: adk or ndk

67. DCTP deaminase (DCTPD), EC 3.5.4.13
   DCTP + H2O + H+ → DUTP + Ammonium  (cytosol)
   Genes: dcd

68. DUTP diphosphatase (DUTPDP), EC 3.6.1.-, 3.6.1.23, 3.6.1.9
   DUTP + H2O → DUMP + H+ + Diphosphate  (cytosol)
   Genes: dut or EC042_2494

69. 5'-nucleotidase (dUMP) (NTD1), EC 3.1.3.5, 3.1.3.89
   DUMP + H2O → Deoxyuridine + Phosphate  (cytosol)
   Genes: EC042_2532 or surE or EC042_4870

70. Deoxyuridine kinase (ATP:Deoxyuridine) (DURIK1), EC 2.7.1.145, 2.7.1.21
   ATP + Deoxyuridine → ADP + DUMP + H+  (cytosol)
   Genes: tdk

71. Thymidylate synthase (TMDS), EC 2.1.1.45
   DUMP + 5,10-Methylenetetrahydrofolate → 7,8-Dihydrofolate + DTMP  (cytosol)
   Genes: thyA

72. DTMP kinase (DTMPK), EC 2.7.4.13, 2.7.4.12, 2.7.4.9
   ATP + DTMP ⇌ ADP + DTDP  (cytosol)
   Genes: tmk

73. Nucleoside-diphosphate kinase (ATP:dTDP) (NDPK4), EC 2.7.4.6
   ATP + DTDP ⇌ ADP + DTTP  (cytosol)
   Genes: adk or ndk

74. Nucleoside triphosphate pyrophosphorylase (dttp) (NTPP7), EC 3.6.1.19, 3.6.1.9
   DTTP + H2O → DTMP + H+ + Diphosphate  (cytosol)
   Genes: mazG or EC042_2494

75. 5'-nucleotidase (dTMP) (NTD5), EC 3.1.3.35, 3.1.3.89, 3.1.3.5
   DTMP + H2O → Phosphate + Thymidine  (cytosol)
   Genes: EC042_2532 or surE or EC042_4870

76. Thymidine kinase (ATP:thymidine) (TMDK1), EC 2.7.1.145, 2.7.1.21
   ATP + Thymidine → ADP + DTMP + H+  (cytosol)
   Genes: tdk

77. Uridylate kinase (dUMP) (URIDK2r), EC 2.7.4.13, 2.7.4.4, 2.7.4.9
   ATP + DUMP ⇌ ADP + DUDP  (cytosol)
   Genes: pyrH

78. Nucleoside-diphosphate kinase (ATP:dUDP) (NDPK6), EC 2.7.4.6
   ATP + DUDP ⇌ ADP + DUTP  (cytosol)
   Genes: ndk or adk

79. Nucleoside triphosphate pyrophosphorylase (dctp) (NTPP3), EC 3.6.1.9, 3.6.1.12, 3.6.1.65
   DCTP + H2O → DCMP + H+ + Diphosphate  (cytosol)
   Genes: mazG or EC042_2494 or nudG

80. 5'-nucleotidase (dCMP) (NTD3), EC 3.1.3.5, 3.1.3.89
   DCMP + H2O → Deoxycytidine + Phosphate  (cytosol)
   Genes: surE or EC042_2532

81. Deoxycytidine deaminase (DCYTD), EC 3.5.4.5
   Deoxycytidine + H2O + H+ → Deoxyuridine + Ammonium  (cytosol)
   Genes: cdd

82. Ribonucleoside-diphosphate reductase (CDP) (glutaredoxin) (RNDR3b)
   CDP + Glutaredoxin (reduced) → DCDP + Glutaredoxin (oxidized) + H2O  (cytosol)
   Genes: (grxA and (nrdE and nrdF)) or (grxC and (nrdE and nrdF)) or (EC042_1823 and (nrdE and nrdF)) or (grxB and (nrdE and nrdF))

83. Nucleoside triphosphate pyrophosphorylase (ctp) (NTPP4), EC 3.6.1.8, 3.6.1.9, 3.6.1.65
   CTP + H2O → CMP + H+ + Diphosphate  (cytosol)
   Genes: nudG or mazG

84. Ribonucleoside-triphosphate reductase (CTP) (flavodoxin) (RNTR3c2)
   CTP + 2 Flavodoxin reduced + 2 H+ → DCTP + 2 Flavodoxin semi oxidized + H2O  (cytosol)
   Genes: (fldA and fpr and nrdD and nrdG) or (fldB and fpr and nrdD and nrdG) or (fldA and nrdD) or (fldB and nrdD)

85. Gp4G hydrolase (GP4GH)
   P1,P4-Bis(5'-guanosyl) tetraphosphate + H2O → 2 GDP + 2 H+  (cytosol)
   Genes: apaH

86. GTP amine hydrolysis (spontaneous) (GTPHs)
   GTP + H2O + H+ → Ammonium + XTP  (cytosol)
   Genes: none (spontaneous)

87. Nucleoside-triphosphatase (XTP) (NTP12), EC 3.6.1
   H2O + XTP → H+ + Phosphate + XDP  (cytosol)
   Genes: EC042_4891

88. Nucleoside triphosphate pyrophosphorylase (xtp) (NTPP11), EC 3.6.1.66, 3.6.1.-
   H2O + XTP → H+ + Diphosphate + Xanthosine 5'-phosphate  (cytosol)
   Genes: EC042_3161

89. Guanylate cyclase (GUACYC), EC 4.6.1.2, 4.6.1.1
   GTP → 3',5'-Cyclic GMP + Diphosphate  (cytosol)

90. 3',5'-cyclic-nucleotide phosphodiesterase (PDE4), EC 3.1.4.35, 3.1.4.17
   3',5'-Cyclic GMP + H2O → GMP + H+  (cytosol)
   Genes: dos

91. 5'-nucleotidase (XMP) (NTD10pp), EC 3.1.3.5
   H2O + Xanthosine 5'-phosphate → Phosphate + Xanthosine  (periplasm)
   Genes: ushA or aphA

92. 5'-nucleotidase (IMP) (NTD11pp), EC 3.1.3.5, 3.1.3.99
   H2O + IMP → Inosine + Phosphate  (periplasm)
   Genes: ushA or aphA

93. 5'-nucleotidase (dIMP) (periplasm) (NTD12pp)
   DIMP C10H12N4O7P + H2O → Deoxyinosine + Phosphate  (periplasm)
   Genes: ushA or aphA

94. 5'-nucleotidase (dUMP) (NTD1pp), EC 3.1.3.5, 3.1.3.89
   DUMP + H2O → Deoxyuridine + Phosphate  (periplasm)
   Genes: ushA or aphA

95. Nucleoside-diphosphate kinase (ATP:GDP) (NDPK1), EC 2.7.4.6
   ATP + GDP ⇌ ADP + GTP  (cytosol)
   Genes: adk or ndk

96. 5'-nucleotidase (UMP) (NTD2pp), EC 3.1.3.5
   H2O + UMP → Phosphate + Uridine  (periplasm)
   Genes: ushA or aphA

97. 5'-nucleotidase (dCMP) (NTD3pp), EC 3.1.3.5, 3.1.3.89
   DCMP + H2O → Deoxycytidine + Phosphate  (periplasm)
   Genes: ushA or aphA

98. 5'-nucleotidase (CMP) (NTD4), EC 3.1.3.5, 3.1.3.91
   CMP + H2O → Cytidine + Phosphate  (cytosol)
   Genes: surE

99. Cytidine deaminase (CYTD), EC 3.5.4.5
   Cytidine + H2O + H+ → Ammonium + Uridine  (cytosol)
   Genes: cdd

100. Cytidine kinase (GTP) (CYTDK2), EC 2.7.1.48, 2.7.1.213
   Cytidine + GTP → CMP + GDP + H+  (cytosol)
   Genes: udk

101. 5'-nucleotidase (CMP) (NTD4pp), EC 3.1.3.5, 3.1.3.91
   CMP + H2O → Cytidine + Phosphate  (periplasm)
   Genes: ushA or aphA

102. Nucleoside-diphosphate kinase (ATP:UDP) (NDPK2), EC 2.7.4.6
   ATP + UDP ⇌ ADP + UTP  (cytosol)
   Genes: adk or ndk

103. Nucleoside triphosphate pyrophosphorylase (utp) (NTPP8), EC 3.6.1.8, 3.6.1.9
   H2O + UTP → H+ + Diphosphate + UMP  (cytosol)
   Genes: mazG

104. Ribonucleoside-triphosphate reductase (UTP) (flavodoxin) (RNTR4c2)
   2 Flavodoxin reduced + 2 H+ + UTP → DUTP + 2 Flavodoxin semi oxidized + H2O  (cytosol)
   Genes: (fldA and fpr and nrdD and nrdG) or (fldB and fpr and nrdD and nrdG) or (fldA and nrdD) or (fldB and nrdD)

105. Nicotinate-nucleotide adenylyltransferase (NNATr), EC 2.7.7.18, 2.7.7.1
   ATP + H+ + Nicotinate D-ribonucleotide ⇌ Deamino-NAD+ + Diphosphate  (cytosol)
   Genes: nadD

106. 5'-nucleotidase (dTMP) (NTD5pp), EC 3.1.3.35, 3.1.3.89, 3.1.3.5
   DTMP + H2O → Phosphate + Thymidine  (periplasm)
   Genes: ushA or aphA

107. 5'-nucleotidase (dAMP) (NTD6pp), EC 3.1.3.5, 3.1.3.89
   DAMP + H2O → Deoxyadenosine + Phosphate  (periplasm)
   Genes: ushA or aphA

108. 5'-nucleotidase (AMP) (NTD7), EC 3.1.3.5
   AMP + H2O → Adenosine + Phosphate  (cytosol)
   Genes: surE

109. Adenosine deaminase (ADA), EC 3.5.4.4
   Adenosine + H2O + H+ → Inosine + Ammonium  (cytosol)
   Genes: add

110. Adenosine kinase (ADNK1), EC 2.7.1.74, 2.7.1.20
   Adenosine + ATP → ADP + AMP + H+  (cytosol)
   Genes: adk

111. 5'-nucleotidase (AMP) (NTD7pp), EC 3.1.3.5
   AMP + H2O → Adenosine + Phosphate  (periplasm)
   Genes: ushA or aphA

112. 5'-nucleotidase (dGMP) (NTD8pp), EC 3.1.3.5, 3.1.3.89
   DGMP + H2O → Deoxyguanosine + Phosphate  (periplasm)
   Genes: ushA or aphA

113. Nucleoside-triphosphatase (GTP) (NTP3), EC 3.6.1.5, 3.6.5.5, 3.6.1.15, 3.6.5.3, 3.6.5.1, 3.6.5.2, 3.6.5.6, 3.6.5.4
   GTP + H2O → GDP + H+ + Phosphate  (cytosol)
   Genes: engC

114. Nucleoside-triphosphatase (GTP) (periplasm) (NTP3pp), EC 3.6.1.5, 3.6.5.5, 3.6.1.15, 3.6.5.3, 3.6.5.1, 3.6.5.2, 3.6.5.6, 3.6.5.4
   GTP + H2O → GDP + H+ + Phosphate  (periplasm)
   Genes: appA

115. 5'-nucleotidase (GMP) (NTD9pp), EC 3.1.3.5
   GMP + H2O → Guanosine + Phosphate  (periplasm)
   Genes: ushA or aphA

116. Nucleoside triphosphate pyrophosphorylase (gtp) (NTPP2), EC 3.6.1.8, 3.6.1.-, 3.6.1.9
   GTP + H2O → GMP + H+ + Diphosphate  (cytosol)
   Genes: mutT or mazG

117. Nucleoside triphosphate pyrophosphorylase (atp) (NTPP6), EC 3.6.1.8, 3.6.1.9
   ATP + H2O → AMP + H+ + Diphosphate  (cytosol)
   Genes: mazG

118. Nucleoside triphosphate tripolyhydrolase (NTPTP2)
   GTP + H2O → Guanosine + Inorganic triphosphate  (cytosol)
   Genes: dgt

119. Ribonucleoside-diphosphate reductase (GDP) (RNDR2), EC 1.17.4.1
   GDP + Reduced thioredoxin → DGDP + H2O + Oxidized thioredoxin  (cytosol)
   Genes: ((nrdA and nrdB) and trxA) or ((nrdA and nrdB) and trxC)

120. Deoxyguanylate kinase (dGMP:ATP) (DGK1), EC 2.7.4.13, 2.7.4.12, 2.7.4.8
   ATP + DGMP ⇌ ADP + DGDP  (cytosol)
   Genes: gmk

121. Nucleoside-diphosphate kinase (ATP:dGDP) (NDPK5), EC 2.7.4.6
   ATP + DGDP ⇌ ADP + DGTP  (cytosol)
   Genes: adk or ndk

122. Nucleoside triphosphate pyrophosphorylase (dgtp) (NTPP1), EC 3.6.1.-, 3.6.1.19, 3.6.1.9
   DGTP + H2O → DGMP + H+ + Diphosphate  (cytosol)
   Genes: mutT or mazG

123. 5'-nucleotidase (dGMP) (NTD8), EC 3.1.3.5, 3.1.3.89
   DGMP + H2O → Deoxyguanosine + Phosphate  (cytosol)
   Genes: EC042_2532 or surE

124. Nucleoside triphosphate tripolyhydrolase (NTPTP1), EC 3.1.5.1
   DGTP + H2O → Deoxyguanosine + Inorganic triphosphate  (cytosol)
   Genes: dgt

125. Ribonucleoside-diphosphate reductase (GDP) (glutaredoxin) (RNDR2b)
   GDP + Glutaredoxin (reduced) → DGDP + Glutaredoxin (oxidized) + H2O  (cytosol)
   Genes: (grxA and (nrdE and nrdF)) or (grxC and (nrdE and nrdF)) or (grxB and (nrdE and nrdF)) or (EC042_1823 and (nrdE and nrdF))

126. Ribonucleoside-diphosphate reductase (ADP) (RNDR1), EC 1.17.4.1
   ADP + Reduced thioredoxin → DADP + H2O + Oxidized thioredoxin  (cytosol)
   Genes: ((nrdA and nrdB) and trxC) or ((nrdA and nrdB) and trxA)

127. Deoxyadenylate kinase (DADK_copy1), EC 2.7.4.11, 2.7.4.13, 2.7.4.3
   ATP + DAMP ⇌ ADP + DADP  (cytosol)
   Genes: adk

128. Nucleoside-diphosphate kinase (ATP:dADP) (NDPK8), EC 2.7.4.6
   ATP + DADP ⇌ ADP + DATP  (cytosol)
   Genes: adk or ndk

129. DATP amine hydrolysis (spontaneous) (DATPHs)
   DATP + H2O + H+ → DITP(4-) + Ammonium  (cytosol)
   Genes: none (spontaneous)

130. Nucleoside triphosphate pyrophosphorylase (ditp) (NTPP10), EC 3.6.1.66, 3.6.1.-
   DITP(4-) + H2O → DIMP C10H12N4O7P + H+ + Diphosphate  (cytosol)
   Genes: EC042_3161

131. 5'-nucleotidase (dIMP) (NTD12)
   DIMP C10H12N4O7P + H2O → Deoxyinosine + Phosphate  (cytosol)
   Genes: EC042_2532 or surE

132. Nucleoside-triphosphatase (dITP) (NTP11)
   DITP(4-) + H2O → DIDP; 2'-deoxyinosine-5'-diphosphate(3-) + H+ + Phosphate  (cytosol)
   Genes: EC042_4891

133. Nucleoside triphosphate pyrophosphorylase (datp) (NTPP5), EC 3.6.1.19, 3.6.1.9
   DATP + H2O → DAMP + H+ + Diphosphate  (cytosol)
   Genes: mazG or nudB

134. 5'-nucleotidase (dAMP) (NTD6), EC 3.1.3.5, 3.1.3.89
   DAMP + H2O → Deoxyadenosine + Phosphate  (cytosol)
   Genes: EC042_2532 or surE

135. Deoxyadenosine deaminase (DADA), EC 3.5.4.4
   Deoxyadenosine + H2O + H+ → Deoxyinosine + Ammonium  (cytosol)
   Genes: add

136. Ribonucleoside-diphosphate reductase (UDP) (RNDR4), EC 1.17.4.1
   Reduced thioredoxin + UDP → DUDP + H2O + Oxidized thioredoxin  (cytosol)
   Genes: ((nrdA and nrdB) and trxA) or ((nrdA and nrdB) and trxC)

137. Ribonucleoside-diphosphate reductase (ADP) (glutaredoxin) (RNDR1b)
   ADP + Glutaredoxin (reduced) → DADP + Glutaredoxin (oxidized) + H2O  (cytosol)
   Genes: (grxB and (nrdE and nrdF)) or (grxC and (nrdE and nrdF)) or (EC042_1823 and (nrdE and nrdF)) or (grxA and (nrdE and nrdF))

138. Ribonucleoside-diphosphate reductase (UDP) (glutaredoxin) (RNDR4b)
   Glutaredoxin (reduced) + UDP → DUDP + Glutaredoxin (oxidized) + H2O  (cytosol)
   Genes: (grxA and (nrdE and nrdF)) or (grxB and (nrdE and nrdF)) or (grxC and (nrdE and nrdF)) or (EC042_1823 and (nrdE and nrdF))

139. Ribonucleoside-triphosphate reductase (ATP) (flavodoxin) (RNTR1c2)
   ATP + 2 Flavodoxin reduced + 2 H+ → DATP + 2 Flavodoxin semi oxidized + H2O  (cytosol)
   Genes: (fldA and fpr and nrdD and nrdG) or (fldB and fpr and nrdD and nrdG) or (fldA and nrdD) or (fldB and nrdD)

140. Ribonucleoside-triphosphate reductase (GTP) (flavodoxin) (RNTR2c2)
   2 Flavodoxin reduced + GTP + 2 H+ → DGTP + 2 Flavodoxin semi oxidized + H2O  (cytosol)
   Genes: (fldA and fpr and nrdD and nrdG) or (fldB and fpr and nrdD and nrdG) or (fldA and nrdD) or (fldB and nrdD)

Genes: rutD, cpdB, add, ade, adk, cyaA, nudE, nudF, apt, amn, apaH, lysS, codA, dcd, cdd, udk, cmk, gmk, tmk, preA, EC042_2378, tdk, deoA, deoD, dut, EC042_2494, gsk, guaD, gpt, hpt, xdhA, xdhB, xdhC, rihC, rutE, ydfG, EC042_2532, surE, EC042_4870, ushA, aphA, ndk, nadD, EC042_4891, engC, appA, mutT, mazG, EC042_3161, nudG, nudB, dgt, dos, rutC, udp, rutA, rutF, nrdA, nrdB, trxA, trxC, grxA, nrdE, nrdF, grxC, grxB, EC042_1823, fldA, fpr, nrdD, nrdG, fldB, pyrH, upp, rutB, thyA, xapA